BioModels MODEL0911532520: Goodwin1965_EnzymeControlProcess

Publication: PMID 5861813

This a model from the article:
Oscillatory behavior in enzymatic control processes.
Goodwin BC. Adv Enzyme Regul 1965;3:425-38 5861813 ,
Abstract:
The demonstration of negative feedback control processes operating at the molecular level in cells is one of the most significant developments in modern biology. The phenomena of feedback inhibition and feedback repression, whereby enzymatic activities are controlled at the level of the enzyme and the gene, respectively, provide a firm experimental basis for the construction of dynamic models which represent the fundamental regulatory activity of cells. The behavior of these and other molecular control circuits thus constitutes the basis of cell physiology, and in effect provides the physiologist with his elementary units of function. The purpose of this paper is to illustrate the type of periodic behavior which can arise in model systems incorporating the essential control features of enzymatic regulatory processes, and to discuss the significance of oscillatory motion in relation to the organization of cellular processes in time.
This model was taken from the CellML repository and automatically converted to SBML.
The original model was: Goodwin BC. (1965) - version02
The original CellML model was created by:
Lloyd, Catherine, May
The University of Auckland
The Bioengineering Institute


Rules and equations
- d(Xi)/dt = ai / (Ai + ki * Yi) - bi
- d(Yi)/dt = alpha_i * Xi - beta_i

Parameters
Xi = 7 nanomolar; ai = 72 flux; bi = 2 flux; Ai = 36; ki = 1 per nanomolar; Yi = -10 nanomolar; beta_i = 0 flux; alpha_i = 1 first order rate constant